Pathway figure: Criminal of Adverse Pregnant Outcomes: A Perspective From Thyroid Hormone Disturbance Caused by SARS-CoV-2
Paper: Criminal of Adverse Pregnant Outcomes: A Perspective From Thyroid Hormone Disturbance Caused by SARS-CoV-2. Qiman Shi, et al. Front Cell Infect Microbiol. 2021;11:791654. PMC8761741, F2
Automatic matches of the figure's words to Homo sapiens gene names (unchecked): TRH, IL1B, TG, TH

Caption: The effects of pro-inflammatory cytokines on TH synthesis pathway in the thyroid. During the process of TH production and release, IL-1α and IL-1β inhibit the TSH-induced Tg mRNA expression and Tg release in human cultured thyrocytes. IL-1β is also responsible for the impairment of basal and TSH-stimulated uptake of iodide by the NIS in porcine thyroid follicle. IL-6 inhibits TPO mRNA expression and T3 secretions. IFN-γ inhibits TSH-induced Tg mRNA expression, Tg and TH secretion, and TSH-induced TPO expression. Besides, TSH-induced increase in NIS expression is eliminated by IFN-γ in rat FTRL-5 cells. TNF-α is known to downregulate Tg production and release in cultured thyrocytes. TNF-α also inhibits NIS expression in rat FTRL-5 cells. TH, thyroid hormone; Tg, thyroglobulin; NIS, natrium/iodide symporter; TPO, thyroperoxidase.
